Drug group: Butaperazine
KEGG drug group DG00880

[Class]
* Neuropsychiatric agent
* DG03200  Antipsychotic agent
* DG01905  Phenothiazine antipsychotics

[Members]
* D02642  Butaperazine (USAN)
* D02643  Butaperazine maleate (USAN)

[Comment]
* ATC code: N05AB09
